Reaction: UDP (MNXM1102128) + (Gal)3 (Glc)1 (GlcNAc)3 (Cer)1 (MNXM1104934) = UDP-N-acetyl-alpha-D-glucosamine (MNXM1104529) + I-antigen (MNXM5179)
Not balanced or not checked.
Compounds:
- UDP (MNXM1102128; chebi:58223), C9H11N2O12P2, charge -3, SMILES O=C1C=CN([C@@H]2O[C@H](COP(=O)([O-])OP(=O)([O-])[O-])[C@@H](O)[C@H]2O)C(=O)N1
- (Gal)3 (Glc)1 (GlcNAc)3 (Cer)1 (MNXM1104934; biggM:acglcgalacglcgal14acglcgalgluside_hs), C67H115N4O38*, charge 0, SMILES [*]C(=O)N[C@@H](CO[C@@H]1O[C@H](CO)[C@@H](O[C@@H]2O[C@H](CO)[C@H](O)[C@H](O[C@@H]3O[C@H](CO)[C@@H](O[C@@H]4O[C@H](CO[C@@H]5O[C@H](CO)[C@@H](O[C@@H]6O[C@H](CO)[C@H](O)[C@H](O)[C@H]6O)[C@H](O)[C@H]5NC(C)=O)[C@H](O)[C@H](O[C@@H]5O[C@H](CO)[C@@H](O)[C@H](O)[C@H]5NC(C)=O)[C@H]4O)[C@H](O)[C@H]3NC(C)=O)[C@H]2O)[C@H](O)[C@H]1O)[C@H](O)/C=C/CCCCCCCCCCCCC
- UDP-N-acetyl-alpha-D-glucosamine (MNXM1104529; chebi:57705), C17H25N3O17P2, charge -2, SMILES CC(=O)N[C@H]1[C@@H](OP(=O)([O-])OP(=O)([O-])OC[C@H]2O[C@@H](N3C=CC(=O)NC3=O)[C@H](O)[C@@H]2O)O[C@H](CO)[C@@H](O)[C@@H]1O
- I-antigen (MNXM5179; biggM:galacglcgal14acglcgalgluside_hs), C73H125N4O43*, charge 0, SMILES [*]C(=O)N[C@@H](CO[C@@H]1O[C@H](CO)[C@@H](O[C@@H]2O[C@H](CO)[C@H](O)[C@H](O[C@@H]3O[C@H](CO)[C@@H](O[C@@H]4O[C@H](CO[C@@H]5O[C@H](CO)[C@@H](O[C@@H]6O[C@H](CO)[C@H](O)[C@H](O)[C@H]6O)[C@H](O)[C@H]5NC(C)=O)[C@H](O)[C@H](O[C@@H]5O[C@H](CO)[C@@H](O[C@@H]6O[C@H](CO)[C@H](O)[C@H](O)[C@H]6O)[C@H](O)[C@H]5NC(C)=O)[C@H]4O)[C@H](O)[C@H]3NC(C)=O)[C@H]2O)[C@H](O)[C@H]1O)[C@H](O)/C=C/CCCCCCCCCCCCC

The same reaction in each source database:
- BiGG: H+ + (Gal)3 (Glc)1 (GlcNAc)3 (Cer)1 + UDP C9H11N2O12P2 = I-antigen + UDP-N-acetyl-D-glucosamine
- BiGG: H+ + UDP C9H11N2O12P2 + (Gal)3 (Glc)1 (GlcNAc)3 (Cer)1 = UDP-N-acetyl-D-glucosamine + I-antigen

Names: N-acetyllactosaminide beta-1,6-N-acetylglucosaminyl-transferase; HMR 0906

Source identifiers: BiGG GCNTg, BiGG HMR_0906
MetaNetX MNXR100076
